MNXR170197: (2E,6E)-farnesyl-diphosphate diphosphate-lyase (cyclizing, 7-epi-alpha-eudesmol-forming)

Reaction: diphosphate + 7-epi-alpha-eudesmol = (2E,6E)-farnesyl diphosphate + H2O
Mass and charge balanced.
Compounds:
- diphosphate (MNXM11; chebi:33019), HO7P2, charge -3, SMILES [H]OP(=O)([O-])OP(=O)([O-])[O-]
- 7-epi-alpha-eudesmol (MNXM745397; chebi:138040), C15H26O, charge 0, SMILES CC1=CCC[C@]2(C)CC[C@H](C(C)(C)O)C[C@@H]12
- (2E,6E)-farnesyl diphosphate (MNXM1363833; chebi:175763), C15H25O7P2, charge -3, SMILES CC(C)=CCC/C(C)=C/CC/C(C)=C/COP(=O)([O-])OP(=O)([O-])[O-]
- H2O (WATER; mnx:WATER), H2O, charge 0, SMILES [H]O[H]
EC numbers: 4.2.3.169 (7-epi-alpha-eudesmol synthase)

The same reaction in each source database:
- KEGG R11834 ((2E,6E)-farnesyl-diphosphate diphosphate-lyase (cyclizing, 7-epi-alpha-eudesmol-forming)): trans,trans-Farnesyl diphosphate + H2O <=> 7-epi-alpha-Eudesmol + Diphosphate
- MetaCyc RXN-18823: (2E,6E)-farnesyl diphosphate + H2O => 7-epi-alpha-eudesmol + diphosphate
- Rhea 54044: (2E,6E)-farnesyl diphosphate + H2O = 7-epi-alpha-eudesmol + diphosphate
- ModelSEED rxn40676: H2O + Farnesyldiphosphate = PPi + H+ + 7-epi-alpha-eudesmol
